16-Oxosteroid (cpd01359) in ModelSEED biochemistry

formula C19H30O2, charge 0, mass 290.0; SMILES CC12CCC3C(CCC4CC(O)CCC43C)C1CC(=O)C2; InChIKey WDSIJVKJXHSMCM-UHFFFAOYSA-N

Synonyms: 3-hydroxy-10,13-dimethyl-1,2,3,4,5,6,7,8,9,10,11,12,13,14,15,17-hexadecahydrocyclopenta[a]phenanthren-16-one

KEGG C01986; MetaCyc 16-OXOSTEROID

Formed in:
- NAD + 16alpha-Hydroxysteroid <=> NADH + H+ + 16-Oxosteroid (rxn02307, EC 1.1.1.147)
- NADP + 16alpha-Hydroxysteroid <=> NADPH + H+ + 16-Oxosteroid (rxn02308, EC 1.1.1.147)
- 16alpha-Hydroxysteroid + NAD-P-OR-NOP <=> H+ + 16-Oxosteroid + NADH-P-OR-NOP (rxn16857, EC 1.1.1.147)